Hydrochlorothiazide Action Pathway (SMP0000100, PW000332)

Organism: Homo sapiens
Category: Metabolite Pathway / Drug Action

Summary
Hydroflumethiazide (also known as Esidrix or Oretic) is an organic compound that used for diuretic. It can inhibit the solute carrier family 12 member 3 (also known as sodium-chloride symporter) in the nephron to prevent water reabsorption. Solute carrier family 12 member 3 is also used for sodium reabsorption that count for 5% of total amount. Solute carrier family 12 member 3 transports chloride and sodium from lumen to epithelial cell, and sodium/potassium ATPases facilitate the export of sodium to basolateral interstitium to provide sodium gradient that will increase the osmolarity in interstitium, which lead to establishment of osmotic gradient for water reabsorption.

Proteins
Sodium/potassium-transporting ATPase subunit alpha-3 (ATP1A3, P13637); Solute carrier family 22 member 2 (SLC22A2, O15244); ATPase, (Na+)/K+ transporting, beta 4 polypeptide (B7ZKV8); Chloride channel protein ClC-Ka (CLCNKA, P51800); Sodium/potassium-transporting ATPase subunit gamma (FXYD2, P54710); Large neutral amino acids transporter small subunit 2 (SLC7A8, Q9UHI5); Sodium/potassium-transporting ATPase subunit beta-3 (ATP1B3, P54709); Solute carrier family 12 member 6 (SLC12A6, Q9UHW9); Sodium- and chloride-dependent transporter XTRP3 (SLC6A20, Q9NP91); Solute carrier family 22 member 6 (SLC22A6, Q4U2R8); 4F2 cell-surface antigen heavy chain (SLC3A2, P08195); Y+L amino acid transporter 1 (SLC7A7, Q9UM01); Y+L amino acid transporter 2 (SLC7A6, Q92536); Sodium/potassium-transporting ATPase subunit beta-1 (ATP1B1, P05026); Amiloride-sensitive sodium channel subunit delta (SCNN1D, P51172); Solute carrier family 12 member 3 (SLC12A3, P55017); Amiloride-sensitive sodium channel subunit beta (SCNN1B, P51168); Sodium/potassium-transporting ATPase subunit beta-2 (ATP1B2, P14415); Excitatory amino acid transporter 3 (SLC1A1, P43005); Sodium/potassium-transporting ATPase subunit alpha-4 (ATP1A4, Q13733); Urea transporter 2 (SLC14A2, Q15849); Sodium/potassium-transporting ATPase subunit alpha-1 (ATP1A1, P05023); Sodium-coupled neutral amino acid transporter 4 (SLC38A4, Q969I6); Amiloride-sensitive sodium channel subunit alpha (SCNN1A, P37088); B(0,+)-type amino acid transporter 1 (SLC7A9, P82251); Neutral and basic amino acid transport protein rBAT (SLC3A1, Q07837); Large neutral amino acids transporter small subunit 1 (SLC7A5, Q01650); Mineralocorticoid receptor (NR3C2, P08235); Amiloride-sensitive sodium channel subunit gamma (SCNN1G, P51170); Sodium/potassium-transporting ATPase subunit alpha-2 (ATP1A2, P50993); Solute carrier family 12 member 1 (SLC12A1, Q13621)

Metabolites
Aldosterone; Chloride ion; Hydrochlorothiazide; Hydrogen carbonate; Imino acids; L-Amino acid; L-Cysteine; Large Neutral Amino Acids; Organic Anion; Organic Cation; Potassium; Sodium; Urea

Steps
1. Transport: L-Cysteine [Extracellular Space] => L-Cysteine [Cytosol]; transporter: Neutral and basic amino acid transport protein rBAT/B(0,+)-type amino acid transporter 1 (SLC3A1, SLC7A9)
2. Transport: Organic Anion [Cytosol] => Organic Anion [Extracellular Space]; transporter: Solute carrier family 22 member 6 (SLC22A6)
3. Transport: Chloride ion [Cytosol] + Potassium [Cytosol] => Chloride ion [Extracellular Space] + Potassium [Extracellular Space]; transporter: Solute carrier family 12 member 6 (SLC12A6)
4. Transport: Sodium [Extracellular Space] + 2 Chloride ion [Extracellular Space] + Potassium [Extracellular Space] => 2 Chloride ion [Cytosol] + Potassium [Cytosol] + Sodium [Cytosol]; transporter: Solute carrier family 12 member 1 (SLC12A1)
5. Transport: Sodium [Extracellular Space] + Chloride ion [Extracellular Space] => Chloride ion [Cytosol] + Sodium [Cytosol]; transporter: Solute carrier family 12 member 3 (SLC12A3)
6. Transport: Chloride ion [Cytosol] => Chloride ion [Extracellular Space]; transporter: Chloride channel protein ClC-Ka (CLCNKA)
7. Transport: Imino acids [Extracellular Space] + Sodium [Extracellular Space] + Chloride ion [Extracellular Space] => Imino acids [Cytosol] + Chloride ion [Cytosol] + Sodium [Cytosol]; transporter: Sodium- and chloride-dependent transporter XTRP3 (SLC6A20)
8. Transport: 3 Sodium [Cytosol] + 2 Potassium [Extracellular Space] => 3 Sodium [Extracellular Space] + 2 Potassium [Cytosol]; transporter: Sodium/potassium ATPase (ATP1B2, ATP1A1, ATP1B1, FXYD2, ATP1A4, ATP1A2, ATP1B3, ATP1A3)
9. Transport: Organic Cation [Cytosol] => Organic Cation [Extracellular Space]; transporter: Solute carrier family 22 member 2 (SLC22A2)
10. Transport: Sodium [Extracellular Space] => Sodium [Cytosol]; transporter: Epithelial Sodium Channel (SCNN1G, SCNN1D, SCNN1B, SCNN1A)
11. Transport: Hydrochlorothiazide [Cytosol] => Hydrochlorothiazide [Extracellular Space]; transporter: Solute carrier family 22 member 6 (SLC22A6)
12. Transport: Large Neutral Amino Acids [Cytosol] => Large Neutral Amino Acids [Extracellular Space]; transporter: SLC3A2/4F2hc Large neutral amino acids transporter small subunit 1 (SLC7A5, SLC3A2), SLC3A2/4F2hc Large neutral amino acids transporter small subunit 2 (SLC7A8, SLC3A2)
13. Transport: Sodium [Extracellular Space] + L-Amino acid [Extracellular Space] => L-Amino acid [Cytosol] + Sodium [Cytosol]; transporter: Excitatory amino acid transporter 3 (SLC1A1)
14. Transport: L-Amino acid [Cytosol] + Sodium [Cytosol] => Sodium [Extracellular Space] + L-Amino acid [Extracellular Space]; transporter: Sodium-coupled neutral amino acid transporter 4 (SLC38A4)
15. Transport: L-Amino acid [Cytosol] + Sodium [Cytosol] => Sodium [Extracellular Space] + L-Amino acid [Extracellular Space]; transporter: SLC3A2/4F2hc Y+L amino acid transporter 2 (SLC3A2, SLC7A6), SLC3A2/4F2hc Y+L amino acid transporter 1 (SLC7A7, SLC3A2)
16. Transport: Hydrogen carbonate [Extracellular Space] => Hydrogen carbonate [Cytosol]
17. Transport: Hydrogen carbonate [Cytosol] => Hydrogen carbonate [Extracellular Space]
18. Transport: Urea [Cytosol] => Urea [Extracellular Space]; transporter: Urea transporter 2 (SLC14A2)
19. Transport: Urea [Extracellular Space] => Urea [Cytosol]; transporter: Urea transporter 2 (SLC14A2)

Regulation
Inhibition (-): Hydrochlorothiazide [Extracellular Space]; Hydrochlorothiazide inhibition of Solute carrier family 12 member 3; Solute carrier family 12 member 3 (SLC12A3) [Cell Membrane]

Linked pathways
Hydrochlorothiazide inhibition of Solute carrier family 12 member 3; Transcription/Translation (SMP0000019) via Epithelial Sodium Channel, Sodium/potassium ATPase, Active Mineralocorticoid receptor (Homo sapiens)_Aldosterone

References
PMID 10653443, PMID 1092541, PMID 8812482, PMID 12112667, PMID 8528245, PMID 15644426, PMID 17502342, PMID 15914676, PMID 2430951, PMID 7536695, PMID 14702039, PMID 12953268, PMID 12539047, PMID 15174025